PALS1 (Homo sapiens): relations recorded in Comparative Toxicogenomics Database
Gene-to-gene relations here were derived automatically, often by joining two papers through a shared chemical. They need not mean that one gene acts on the other.

PALS1 has its expression controlled by NOG [PMID 27188386].
PALS1 has its state changed by AQP7 [PMID 11972053, 32406909]; AQP9 [PMID 11972053, 19341753, 32406909]; AS3MT [PMID 28537708, 32406909]; CTSL [PMID 23968587, 32406909]; GSTO1 [PMID 16930657, 32406909]; PNP [PMID 12928150, 19248796, 32406909]; SLCO1B1 [PMID 16479312, 32406909].
PALS1 is affected by 4,4'-sulfonyldiphenol [PMID 31601247]; Arsenic [PMID 25304211]; Arsenic Trioxide [PMID 20458559]; arsenite(3-) [PMID 32406909]; benzo[a]pyrene diol epoxide I [PMID 19150397, 26238291]; bisphenol A [PMID 29275510, 33221593]; copper(II) sulfate [PMID 19549813]; coumarin [PMID 35688186]; dicrotophos [PMID 28302478]; dorsomorphin [PMID 27188386]; fluvastatin [PMID 16996129]; paracetamol [PMID 26690555]; quercetin [PMID 21632981]; sunitinib [PMID 31533062]; temozolomide [PMID 31758290]; trichostatin A [PMID 26272509, 27188386]; valproic acid [PMID 25979313, 28001369]; zoledronic acid [PMID 16996129].
PALS1 is in a complex with G3BP1.